MNXR154597: Apolipoprotein N acyltransferase phosphatidylglycerol periplasm

Reaction: Lipoprotein acylated C180 + 2-Acyl-sn-glycero-3-phosphoglycerol (n-C18:0) = distearoyl phosphatidylglycerol + apolipoprotein
Not balanced or not checked.

The same reaction in each source database:
- BiGG ALPATG180pp (Apolipoprotein N acyltransferase phosphatidylglycerol periplasm): 2-Acyl-sn-glycero-3-phosphoglycerol (n-C18:0) + Lipoprotein acylated  C180 = Applipoprotein + Phosphatidylglycerol (dioctadecanoyl, n-C18:0)
